RAD23A (RAD23 homolog A (S. cerevisiae))
Signalling relations curated in SPIKE. Organism: Homo sapiens.

- Upstream: MYC activates (+) RAD23A by transcription regulation. MYC putative target genes [Zeller 2006, PMID 17093053]
- Upstream: ATM regulates (effect not stated) RAD23A by phosphorylation [Matsuoka 2007, PMID 17525332]
- Interacts with: EWSR1 (IP) [PMID 16189514, 16713569]; ATXN3 (IP) [PMID 16713569]; SQSTM1 (IP) [PMID 16189514, 16713569]; UBA3 [PMID 16712842]; PSMD4 (IP) [PMID 12970176, 16713569]; MPG (IP) [PMID 16713569]; TRAF2 (IP) [PMID 16189514, 16713569]; UBL7 (IP) [PMID 16189514, 16713569]; ATXN7 (IP) [PMID 16713569]; UBQLN4 (IP) [PMID 16713569]; PSMD1 [PMID 16712842]; EP300 (IP) [PMID 16713569]; EEF2 [PMID 16712842]; PSMC2 [PMID 16712842]; BRCA2 [PMID 16712842]; VIM [PMID 16712842]; XPC (IP) [PMID 16713569]; NME2 (Y2H) [PMID 17145710]; PDE6D (IP) [PMID 16189514, 16713569]; HSPA1B [PMID 16712842]; EEF1A1 [PMID 16712842]; RPN1 (IP) [PMID 16713569]